A biosynthetic gene cluster
Organism: Nostoc sp. ATCC 53789 (NCBI taxon 76335)
Biosynthetic class: NRPS, Type I (release by hydrolysis); PKS
Locus: EF159954.1. Evidence linking the locus to the compound: Enzymatic assays
Annotation: completeness complete, quality questionable.

Genes, in cluster order
- crpA (ABM21569.1): crpA. role: scaffold biosynthesis; domain order CAL_domain - PCP - PKS_KS(Hybrid-KS) - PKS_AT - PKS_DH - cMT - PKS_KR - PKS_PP
- crpB (ABM21570.1): crpB. role: scaffold biosynthesis; domain order PKS_KS(Hybrid-KS) - PKS_AT - PKS_KR - PKS_PP - PKS_KS(Hybrid-KS) - PKS_AT - PKS_DH2 - PKS_KR - PKS_PP
- crpC (ABM21571.1): crpC. role: scaffold biosynthesis; domain order Condensation_LCL - AMP-binding - nMT - PCP - Epimerization - TIGR01720 - NRPS-COM_Cterm
- crpD (ABM21572.1): crpD. role: scaffold biosynthesis; domain order NRPS-COM_Nterm - Condensation_DCL - AMP-binding - PCP - Condensation_LCL - CAL_domain - PKS_KR - PCP - Thioesterase
- crpE (ABM21573.1): crpE. role: tailoring (shown by activity assay); domains p450
- crpF (ABM21574.1): crpF. role: tailoring; domain order TauD
- crpG (ABM21575.1): crpG. role: tailoring
- crpH (ABM21576.1): crpH. role: tailoring; domains Trp_halogenase

Assembly line
Module 0 on crpA (PKS trans at starter): ligase - ACP
Module 1 on crpA (PKS modular): ketosynthase - acyltransferase - dehydratase - ketoreductase - methyltransferase - ACP
Module 2 on crpB (PKS modular): ketosynthase - acyltransferase - ketoreductase - ACP
Module 3 on crpB (PKS modular): ketosynthase - acyltransferase - dehydratase - ketoreductase - ACP
Module 4 on crpC (NRPS type1): condensation (LCL) - adenylation selecting tyrosine [Structure-based inference [doi:10.1021/np000316k, doi:10.1021/cb6004307]] - epimerase - methyltransferase
Module 5 on crpD (NRPS type1): condensation (DCL) - adenylation selecting 3R-methylbeta-alanine [Structure-based inference [doi:10.1021/np000316k, doi:10.1021/cb6004307]]
Module 6 on crpD (NRPS type1): condensation (LCL) - adenylation selecting 2-ketoisocaproic acid [Structure-based inference [doi:10.1021/np000316k, doi:10.1021/cb6004307]]

References: PMID 17240975, doi:10.1021/np000316k, doi:10.1021/cb6004307

This cluster makes Cryptophycin A (MIBiG BGC0000975).

Compounds
- Cryptophycin A: also called Cryptophycin, Cryptophycin 1; C35H43ClN2O8, 654.2708 Da; SMILES C[C@@H]1CNC(=O)[C@@H](NC(=O)/C=C/C[C@H](OC(=O)[C@@H](OC1=O)CC(C)C)[C@H](C)[C@@H]2[C@H](O2)C3=CC=CC=C3)CC4=CC(=C(C=C4)OC)Cl; structure evidence: NMR [doi:10.1021/cb6004307]; database ids cyanometdb:CyanoMetDB_1104, npatlas:NPA013071